Chang2010_Reduced_Kidney_FBA (BioModels MODEL1011080004): Glyoxylate and Dicarboxylate Metabolism
Organism: Homo sapiens
7 reactions and 10 genes.

- Glyoxylate + H+ + Nicotinamide adenine dinucleotide phosphate - reduced => Glycolate + Nicotinamide adenine dinucleotide phosphate in the cytoplasm. Glycolatedehydrogenase(NADP) (EC 1.1.1.79), encoded by GRHPR.
- Glyoxylate + H2O + Nicotinamide adenine dinucleotide => 2 H+ + Nicotinamide adenine dinucleotide - reduced + Oxalate in the cytoplasm. glyoxylateoxidase, encoded by (LDHA) or (LDHB and LDHA) or (LDHB).
- Glycolate + O2 => Glyoxylate + Hydrogen peroxide in the peroxisome. Glycolateoxidase,peroxisome (EC 1.1.3.15), encoded by (HAO2) or (HAO2).
- Glyoxylate + H2O + O2 => Hydrogen peroxide + H+ + Oxalate in the peroxisome. glyoxylateoxidase,peroxisomal (EC 1.2.3.5), encoded by (HAO2) or (HAO2).
- ATP + D-Xylulose => ADP + H+ + D-Xylulose 1-phosphate in the cytoplasm. ketohexokinase(D-xylulose), encoded by (KHK) or (KHK).
- D-Xylulose 1-phosphate <=> Dihydroxyacetone phosphate + Glycolaldehyde in the cytoplasm. D-Fructose1-phosphateD-glyceraldehyde-3-phosphate-lyase (EC 4.1.2.19), encoded by (ALDOA) or (ALDOB) or (ALDOA) or (ALDOA).
- Glycolaldehyde + H2O + Nicotinamide adenine dinucleotide => Glycolate + 2 H+ + Nicotinamide adenine dinucleotide - reduced in the cytoplasm. Glycolaldehydedehydrogenase (EC 1.2.1.21), encoded by (ALDH9A1) or (ALDH3A2) or (ALDH1A1).

Genes: ALDH9A1, ALDH3A2, ALDH1A1, GRHPR, LDHA, LDHB, HAO2, KHK, ALDOA, ALDOB